Regulon: AgaR2 regulon
Organism: Streptococcus pyogenes M1 GAS
Source: RegPrecise 3
Regulator type: Transcription factor
Regulation mode: repressor
Size: 2 genes in 1 operons
Method: comparative genomics reconstruction; positions are relative to the first gene's start codon
Biological process: N-acetylgalactosamine utilization
Effector: N-acetylgalactosamine
Regulator family: GntR/Others
Regulator locus tag: SPy0715
Regulog: AgaR2 - Streptococcaceae

Regulated operons:
- agaR2-agaS. Site: AAGTGGTTATAACAAGTT at -31 (score 6). Genes: agaR2 (SPy0715): N-acetylgalactosamine utilization transcriptional regulator AgaR2, GntR family; agaS (SPy0716): Predicted galactosamine-6-phosphate isomerase (EC 5.3.1.-).
